Organism: Azorhizobium caulinodans (strain ATCC 43989 / DSM 5975 / JCM 20966 / LMG 6465 / NBRC 14845 / NCIMB 13405 / ORS 571)

Sub-pathway: heme A from heme O
Step 1 of 1: Heme A synthase, gene ctaA (AZC_2184), UniProt A8I7Y5, EC 1.17.99.9
  Fe(II)-heme o + 2 A + H2O => Fe(II)-heme a + 2 AH2 [RHEA:63388]
  Cofactors: heme b
  Location: Cell membrane; Multi-pass membrane protein
  Function: Catalyzes the conversion of heme O to heme A by two successive hydroxylations of the methyl group at C8. The first hydroxylation forms heme I, the second hydroxylation results in an unstable dihydroxymethyl group, which spontaneously dehydrates, resulting in the formyl group of heme A.
  Evidence for the pathway: by sequence model

Pathway: heme A biosynthesis (porphyrin-containing compound metabolism) in Azorhizobium caulinodans (strain ATCC 43989 / DSM 5975 / JCM 20966 / LMG 6465 / NBRC 14845 / NCIMB 13405 / ORS 571).
